Fatty acid biosynthesis in Streptococcus pyogenes serotype M12 (strain MGAS9429)

Class: Lipid metabolism

Member: Beta-ketoacyl-[acyl-carrier-protein] synthase III, gene fabH (MGAS9429_Spy1496), UniProt Q1JKE0, EC 2.3.1.180
  malonyl-[ACP] + acetyl-CoA + H(+) = 3-oxobutanoyl-[ACP] + CO2 + CoA [RHEA:12080]
  Location: Cytoplasm
  Function: Catalyzes the condensation reaction of fatty acid synthesis by the addition to an acyl acceptor of two carbons from malonyl-ACP. Catalyzes the first condensation reaction which initiates fatty acid synthesis and may therefore play a role in governing the total rate of fatty acid production. Possesses both acetoacetyl-ACP synthase and acetyl transacylase activities. Its substrate specificity determines the biosynthesis of branched-chain and/or straight-chain of fatty acids.
  Evidence for the pathway: by sequence model
